KRT32 (keratin 32)
Signalling relations curated in SPIKE. Organism: Homo sapiens.

- Interacts with: CDC20 (Y2H) [PMID 17145710, 17353931]; CDK12 (Y2H) [PMID 17145710, 17353931]